Disease: Geleophysic dysplasia
KEGG disease H00900
Category: Congenital malformation

Geleophysic dysplasia (GPHYSD) is an autosomal recessive disorder resembling a lysosomal storage disorder. It is characterized by short stature, short hands and feet due to short, plump tubular bones, stiff joints, distinctive facial features, and progressive valvular cardiac disease.

Genes
  (GPHYSD1) ADAMTSL2 (ADAMTS like 2)
  (GPHYSD2) FBN1 (fibrillin 1)
  (GPHYSD3) LTBP3 (latent transforming growth factor beta binding protein 3)

Pathways
  TGF-beta signaling pathway (hsa04350)
  Cytoskeleton in muscle cells (hsa04820)
  Integrin signaling (hsa04518)

Networks
  TGFB signaling (nt06507)
  Cytoskeleton in muscle cells (nt06539)
  Integrin signaling (nt06548)

Classification
  Human diseases in ICD-11 classification > 20 Developmental anomalies > Multiple developmental anomalies or syndromes > LD24  Syndromes with skeletal anomalies as a major feature
  Pathway-based classification of diseases > Signal transduction > nt06507  TGFB signaling
  Pathway-based classification of diseases > Cellular processes > nt06548  Integrin signaling
  Pathway-based classification of diseases > Cellular processes > nt06539  Cytoskeleton in muscle cells

Cross-references
  ICD-11: LD24.8Y
  MeSH: C535662
  OMIM: 231050 614185 617809

References
  Spranger J et al. Geleophysic dysplasia. Am J Med Genet 19:487-99 (1984) PMID:6507495
  Allali S et al. Molecular screening of ADAMTSL2 gene in 33 patients reveals the genetic heterogeneity of geleophysic dysplasia. J Med Genet 48:417-21 (2011) PMID:21415077 [GPHYSD1]
  Le Goff C et al. Mutations in the TGFbeta binding-protein-like domain 5 of FBN1 are responsible for acromicric and geleophysic dysplasias. Am J Hum Genet 89:7-14 (2011) PMID:21683322 [GPHYSD2]
  McInerney-Leo AM et al. Mutations in LTBP3 cause acromicric dysplasia and geleophysic dysplasia. J Med Genet 53:457-64 (2016) PMID:27068007 [GPHYSD3]
